Proinflammatory cytokines regulating keratinocytes or stem cells
Proinflammatory cytokines regulate epidermal stem cells in wound epithelialization. Tong Xiao, et al. Stem Cell Res Ther. 2020;11:232. PMC7291661, F2

Schematic diagram of proinflammatory cytokines regulating keratinocytes or stem cells. Keratinocytes, neutrophils, and macrophages produce IL-1, which regulates stem cells through the caspase 8 signaling pathway. TNF-α binds to TNFR1 to induce AKT phosphorylation in iSCs or to TNFR2 to activate the NF-κB signaling pathway. Neutrophils and macrophages produce TWEAK, which binds to Fn14, and they have a potential effect on iSCs. IL-6 and IL-17 activate the STAT-JAK and Act1-TRAF4-MEKK3-ERK5 signaling pathways, respectively

Automatic matches of the figure's words to Homo sapiens gene names (unchecked): TRAF4, CTNNB1, STAT3
